Organism: Brucella anthropi (strain ATCC 49188 / DSM 6882 / CCUG 24695 / JCM 21032 / LMG 3331 / NBRC 15819 / NCTC 12168 / Alc 37) (Ochrobactrum anthropi)

Member: tRNA-cytidine(32) 2-sulfurtransferase, gene ttcA (Oant_2394), UniProt A6X1K4, EC 2.8.1.-
  cytidine(32) in tRNA + S-sulfanyl-L-cysteinyl-[cysteine desulfurase] + AH2 + ATP => 2-thiocytidine(32) in tRNA + L-cysteinyl-[cysteine desulfurase] + A + AMP + diphosphate + H(+) [RHEA:57048]
  Cofactors: Mg(2+), [4Fe-4S] cluster
  Location: Cytoplasm
  Evidence for the pathway: by sequence model

Pathway: tRNA modification in Brucella anthropi (strain ATCC 49188 / DSM 6882 / CCUG 24695 / JCM 21032 / LMG 3331 / NBRC 15819 / NCTC 12168 / Alc 37) (Ochrobactrum anthropi).
